Running ‘LAPS’ Around nLD: Nuclear Lipid Droplet Form and Function
Running ‘LAPS’ Around nLD: Nuclear Lipid Droplet Form and Function. Michael J. McPhee, et al. Front Cell Dev Biol. 2022;10:837406. PMC8846306, F2

The Kennedy pathway for TAG synthesis and LD biogenesis in mammalian cells. (A) Biosynthetic enzymes of the Kennedy pathway act sequentially to synthesize triacylglycerol (TAG) at the ER membrane; GPAT3/4 synthesizes lysophosphatidic acid (LPA) from glycerol 3-phosphate (G-3-P) and fatty acids (FA), AGPAT2 synthesizes phosphatidic acid (PA) from LPA and FA, Lipin-1 hydrolyzes PA to diacylglycerol (DAG), and DGAT2 catalyzes the final acylation to form TAG. (B) TAG nucleates between the two leaflets of the ER membrane bilayer, which is partly facilitated by a complex of LDAF and seipin at distinct domains throughout the ER. These points of TAG nucleation develop into lens-like structures that proceed to bud into the cytoplasm as a budding LD coated with LDAF as it dissociates from seipin. As seipin funnels TAG and DAG into nascent LDs, lipid biosynthetic enzymes (class I LD proteins) like GPAT3/4, AGPAT2, and DGAT2 transfer across membrane bridges to the surface monolayer, further facilitating the maturation of LDs. Once the mature LD separates from the ER, it recruits class II LD proteins like perilipin-2/3, which coat the surface to regulate access of LDs to lipases and autophagy proteins. This graphic was created with Biorender.com.

Candidate Homo sapiens genes, from OCR of the figure and alias matching: GPAT4, GPAT3, LPA, AGPAT2, DGAT2
Candidate Mus musculus genes, from OCR of the figure and alias matching: fa, Gpat4, Gpat3, Tag, Agpat2, Dgat2
